A KEGG ortholog group

Functional classification
KEGG Orthology (KO) > Not Included in Pathway or Brite > Unclassified: metabolism > Enzymes with EC numbers
Enzymes > 1. Oxidoreductases > 1.5  Acting on the CH-NH group of donors > 1.5.3  With oxygen as acceptor > 1.5.3.25  this ortholog

The ortholog described above: fructosyl amine oxidase (glucosone-forming)
KEGG ortholog K25951
EC: 1.5.3.25

Cross-references
COG: COG0665

References
Takahashi M et al. Molecular cloning and expression of amadoriase isoenzyme (fructosyl amine:oxygen oxidoreductase, EC 1.5.3) from Aspergillus fumigatus. J Biol Chem 272:12505-7 (1997) PMID:9139700
Wu X and Monnier VM. Enzymatic deglycation of proteins. Arch Biochem Biophys 419:16-24 (2003) doi:10.1016/j.abb.2003.08.011
